MNXR187968: C86-cis-keto-mycolate O-mycolyltransferase

Reaction: 6-O-cis-keto-mycolyl-beta-D-mannopyranosyl-1-phosphoheptaprenol + RH = a C86-cis-keto-mycolate-[pks13] + D-mannopyranosyl-1-phosphoheptaprenol
Not balanced or not checked.

The same reaction in each source database:
- ModelSEED rxn48382 (C86-cis-keto-mycolate O-mycolyltransferase): C86-cis-keto-mycolate-pks13 + D-mannopyranosyl-1-phosphoheptaprenol = RH + 6-O-cis-keto-mycolyl-beta-D-mannopyranosyl-1-phosphoheptaprenol
